Pathway figure: HPV induces, yet tolerates, replication stress (RS) to promote viral replication through the ATR-dependent RS response
Paper: Impact of Replication Stress in Human Papillomavirus Pathogenesis. Cary A. Moody. J Virol. 2019 Jan 15;93(2):e01012-17. PMC6321920, F1
Text mining of the figure suggests these Homo sapiens genes: KDM6B, RRM2, E2F1, PCNA, KDM6A, CDK2

Caption: HPV induces, yet tolerates, replication stress (RS) to promote viral replication through the ATR-dependent RS response. Expression of E7 induces RS that activates the ATR/Chk1/E2F1 pathway. Increased expression of KDM6A and KDM6B represents a cellular defense to E7 expression, though whether this occurs in response to E7-induced RS is unclear. Despite high levels of KDM6B and p16 in E7-expressing cells, HPV circumvents oncogene-induced senescence (OIS) through Rb degradation, promoting aberrant proliferation. Increased expression of KDM6A leads to elevated levels of p21 that facilitate tolerance to RS by inhibiting PCNA. E7 maintains CDK2 activity as well as PCNA expression in the face of p21 activity, resulting in hyperproliferation and RS that constitutively activates an ATR-dependent DDR that HPV commandeers for replication. Dashed gray lines represent links that have not been examined experimentally.
